Organism: Arthrobacter sp. (strain FB24)

Sub-pathway: CO(2) and NH(3) from urea (urease route)
Step 1 of 1: Urease subunit gamma, gene ureA (Arth_0241), UniProt A0JRH2, EC 3.5.1.5
  urea + 2 H2O + H(+) = hydrogencarbonate + 2 NH4(+) [RHEA:20557]
  Location: Cytoplasm
  Evidence for the pathway: by sequence model
Step 1 of 1: Urease subunit beta, gene ureB (Arth_0242), UniProt A0JRH3, EC 3.5.1.5
  urea + 2 H2O + H(+) = hydrogencarbonate + 2 NH4(+) [RHEA:20557]
  Location: Cytoplasm
  Evidence for the pathway: by sequence model
Step 1 of 1: Urease subunit alpha, gene ureC (Arth_0243), UniProt A0JRH4, EC 3.5.1.5
  urea + 2 H2O + H(+) = hydrogencarbonate + 2 NH4(+) [RHEA:20557]
  Cofactors: Ni cation
  Location: Cytoplasm
  Evidence for the pathway: by sequence model

Pathway: urea degradation (nitrogen metabolism) in Arthrobacter sp. (strain FB24).
